Pathway figure: Obesity-associated deficits in inhibitory control are phenocopied to mice through gut microbiota changes in one-carbon and aromatic amino acids metabolic pathways
Paper: Obesity-associated deficits in inhibitory control are phenocopied to mice through gut microbiota changes in one-carbon and aromatic amino acids metabolic pathways. María Arnoriaga-Rodríguez, et al. Gut. 2021 Dec;70(12):2283-2296. PMC8588299, F5

Caption: Main metabolic pathways involved in the associations among metagenomics, metabolomics and the Stroop Color and Word Test (SCWT). (A) Overview of the main catabolic pathways of tryptophan and tyrosine. Tryptophan and tyrosine are the precursors for the synthesis of the neurotransmitters serotonin and dopamine, respectively. The gut microbiota can also metabolise tryptophan and tyrosine to indoles and hydroxyphenolic acids, respectively. Dietary tryptophan is mostly metabolised via the Kynurenine pathway, which is activated by inflammation. (B) Overview of the folate-mediated one-carbon metabolism. The folate cycle (green) is required for the synthesis of DNA (pink and blue) as well as methylation reaction (DNA, proteins and lipids) through the methionine cycle (orange). Histidine (purple), choline and betaine are two sources of 1C units feeding into the one-carbon metabolism. Bacterial pathways have been shaded in red. Metabolites involved in the one-carbon metabolism and significantly associated with the SCWT are highlighted in bold in a yellow box. Bacterial functions participating in the one-carbon metabolism and significantly associated with the SCWT are highlighted in bold in a red box. AICAR, 5-aminoimidazole-4-carboxamide 1-β-D-ribofuranoside; bgtB, arginine/lysine/histidine/glutamine transport system substrate-binding and permease protein; bluB, 5,6-dimethylbenzimidazole synthase; btuB, vitamin B12 transporter; DHF, dihydrofolate; DMA, dimethylamine; DMSO2, dimethylsulfone; dut, dUTP pyrophosphatase; FAICAR, 5-formamidoimidazole-4-carboxamide ribotide; FGAR, 5’-phosphoribosyl-N-formylglycineamide; FIGlu, N-Formimino-glutamate; folK, 2-amino-4-hydroxy-6-hydroxymethyldihydropteridine diphosphokinase; GAR, 5’-phosphoribosylglycineamide; hisB, imidazoleglycerol-phosphate dehydratase; IGP, imidazole glycerol-phosphate; IMP, inosine 5’-monophosphate; MA, methylamine; nudB, dihydroneopterin triphosphate diphosphatase; pdxA, 4-hydroxythreonine-4-phosphate dehydrogenase; proV, glycine betaine/proline transport system ATP-binding protein; proW, glycine betaine/proline transport system permease protein; proX, glycine betaine/proline transport system substrate-binding protein; purT, phosphoribosylglycinamide formyltransferase 2; ribBA, 3,4-dihydroxy 2-butanone 4-phosphate synthase/GTP cyclohydrolase II; ribE, riboflavin synthase; SAH, S-adenosylhomocysteine; SAM, S-adenosylmethionine; THF, tetrahydrofolate; thyX, thymidylate synthase; TMA, trimethylamine.
